# CPK

Organism: Glycine max OX=3847
Source: iPTMnet
Note: the organism is that of the substrates

Substrates (phosphorylation sites) (1):
- P08995: S262 (UniProt); PMID 1390682
